STK38 (serine/threonine kinase 38)
Homo sapiens, CollecTRI2

Regulator class: candidate transcription cofactor
Content: signed links from curated resources and from text mining of abstracts (ExTRI2); counts in brackets are statements of an increase or a decrease

Activated targets (7):
- CHEK1 (checkpoint kinase 1): ExTRI2; PMID 25912875
- ATM (ATM serine/threonine kinase): ExTRI2; PMID 32537488
- XPO1 (exportin 1): ExTRI2 (3 up, 0 down); PMID 31544310, 33145612, 33017560
- TP53 (tumor protein p53): ExTRI2; PMID 25912875
- MYC (MYC proto-oncogene, bHLH transcription factor): ExTRI2; PMID 23178486
- RBM24 (RNA binding motif protein 24): ExTRI2; PMID 28322254
- PIK3C3 (phosphatidylinositol 3-kinase catalytic subunit type 3): ExTRI2; PMID 26387716

Repressed targets (4):
- SENP2 (SUMO specific peptidase 2): ExTRI2; PMID 29969578
- MAP3K12 (mitogen-activated protein kinase kinase kinase 12): ExTRI2; PMID 17906693
- TNF (tumor necrosis factor): ExTRI2 (0 up, 2 down); PMID 25981615
- IL6 (interleukin 6): ExTRI2 (0 up, 2 down); PMID 25981615

Targets with no sign in the literature, given a positive sign by the database's default rules (7):
- BECN1 (beclin 1): ExTRI2; PMID 33145612, 31544310
- CDC25A (cell division cycle 25A): ExTRI2; PMID 25936524
- FERMT3 (FERM domain containing kindlin 3): ExTRI2; PMID 28137909
- MYCN (MYCN proto-oncogene, bHLH transcription factor): ExTRI2; PMID 38116412
- YAP1 (Yes1 associated transcriptional regulator): ExTRI2; PMID 34343153, 33145612, 31544310
- ZNF622 (zinc finger protein 622): ExTRI2; PMID 21771788, 11802789
- ZNF845 (zinc finger protein 845): ExTRI2; PMID 21771788
